Arsenic (part 28 of 41)
Homo sapiens, Comparative Toxicogenomics Database, MeSH D001151

- [sodium arsenite results in increased abundance of Arsenic] which results in decreased expression of RABL2A mRNA (PMID 39836092)
- [[sodium arsenite results in increased abundance of Arsenic] co-treated with [manganese chloride results in increased abundance of Manganese]] results in decreased expression of RABL2B mRNA (PMID 39836092)
- [sodium arsenite results in increased abundance of Arsenic] which results in decreased expression of RABL2B mRNA (PMID 39836092)
- [sodium arsenate results in increased abundance of Arsenic] which results in increased expression of RAC1 mRNA (PMID 32525701)
- [[sodium arsenite results in increased abundance of Arsenic] co-treated with [manganese chloride results in increased abundance of Manganese]] results in increased expression of RAC3 mRNA (PMID 39836092)
- [[sodium arsenite results in increased abundance of Arsenic] co-treated with [manganese chloride results in increased abundance of Manganese]] results in decreased expression of RACGAP1 mRNA (PMID 39836092)
- [sodium arsenite results in increased abundance of Arsenic] which results in decreased expression of RACGAP1 mRNA (PMID 39836092)
- [[sodium arsenite results in increased abundance of Arsenic] co-treated with [manganese chloride results in increased abundance of Manganese]] results in decreased expression of RAD17 mRNA (PMID 39836092)
- [sodium arsenite results in increased abundance of Arsenic] which results in decreased expression of RAD50 protein (PMID 35513056)
- [sodium arsenite results in increased abundance of Arsenic] which results in increased expression of RAD52 mRNA (PMID 39836092)
- [sodium arsenite results in increased abundance of Arsenic] which results in decreased expression of RAD54L mRNA (PMID 39836092)
- [sodium arsenate results in increased abundance of Arsenic] which results in decreased expression of RAET1G mRNA (PMID 32525701)
- [sodium arsenate results in increased abundance of Arsenic] which results in decreased expression of RAET1L mRNA (PMID 32525701)
- [sodium arsenate results in increased abundance of Arsenic] which results in increased expression of RAI1 mRNA (PMID 32525701)
- [sodium arsenate results in increased abundance of Arsenic] which results in increased expression of RAI14 mRNA (PMID 32525701)
- [[sodium arsenite results in increased abundance of Arsenic] co-treated with [manganese chloride results in increased abundance of Manganese]] results in decreased expression of RAI14 mRNA (PMID 39836092)
- [sodium arsenite results in increased abundance of Arsenic] which results in decreased expression of RALGAPA2 mRNA (PMID 39836092)
- [sodium arsenite results in increased abundance of Arsenic] which results in decreased expression of RALGDS mRNA (PMID 39836092)
- [[sodium arsenite results in increased abundance of Arsenic] co-treated with [manganese chloride results in increased abundance of Manganese]] results in decreased expression of RALGPS1 mRNA (PMID 39836092)
- [[sodium arsenite results in increased abundance of Arsenic] co-treated with [manganese chloride results in increased abundance of Manganese]] results in increased expression of RAMAC mRNA (PMID 39836092)
- [sodium arsenite results in increased abundance of Arsenic] which results in increased expression of RAMAC mRNA (PMID 39836092)
- RANBP2 mRNA results in increased susceptibility to Arsenic (PMID 17976673)
- [sodium arsenite results in increased abundance of Arsenic] which results in increased expression of RANBP2 mRNA (PMID 39836092)
- [[sodium arsenite results in increased abundance of Arsenic] co-treated with [manganese chloride results in increased abundance of Manganese]] results in decreased expression of RANBP9 mRNA (PMID 39836092)
- [sodium arsenite results in increased abundance of Arsenic] which results in decreased expression of RANBP9 mRNA (PMID 39836092)
- [sodium arsenite results in increased abundance of Arsenic] which results in decreased expression of RAP1B mRNA (PMID 39836092)
- [sodium arsenate results in increased abundance of Arsenic] which results in decreased expression of RAP1GAP mRNA (PMID 32525701)
- [sodium arsenate results in increased abundance of Arsenic] which results in increased expression of RAP1GAP2 mRNA (PMID 32525701)
- [[sodium arsenite results in increased abundance of Arsenic] co-treated with [manganese chloride results in increased abundance of Manganese]] results in increased expression of RAP1GAP2 mRNA (PMID 39836092)
- [sodium arsenite results in increased abundance of Arsenic] which results in increased expression of RAP2A mRNA (PMID 39836092)
- [sodium arsenate results in increased abundance of Arsenic] which results in increased expression of RAPGEF1 mRNA (PMID 32525701)
- [sodium arsenite results in increased abundance of Arsenic] which results in increased expression of RAPGEF1 mRNA (PMID 39836092)
- [[sodium arsenite results in increased abundance of Arsenic] co-treated with [manganese chloride results in increased abundance of Manganese]] results in decreased expression of RAPGEF2 mRNA (PMID 39836092)
- [sodium arsenite results in increased abundance of Arsenic] which results in decreased expression of RAPGEF2 mRNA (PMID 39836092)
- [sodium arsenate results in increased abundance of Arsenic] which results in decreased expression of RAPGEFL1 mRNA (PMID 32525701)
- [[sodium arsenite results in increased abundance of Arsenic] co-treated with [manganese chloride results in increased abundance of Manganese]] results in decreased expression of RAPGEFL1 mRNA (PMID 39836092)
- [sodium arsenite results in increased abundance of Arsenic] which results in decreased expression of RAPH1 mRNA (PMID 39836092)
- [sodium arsenite results in increased abundance of Arsenic] which results in decreased expression of RARG mRNA (PMID 39836092)
- [sodium arsenate results in increased abundance of Arsenic] which results in decreased expression of RARRES1 mRNA (PMID 32525701)
- [[sodium arsenite results in increased abundance of Arsenic] co-treated with [manganese chloride results in increased abundance of Manganese]] results in increased expression of RARS1 mRNA (PMID 39836092)
- [sodium arsenite results in increased abundance of Arsenic] which results in increased expression of RASAL3 mRNA (PMID 39836092)
- [[sodium arsenite results in increased abundance of Arsenic] co-treated with [manganese chloride results in increased abundance of Manganese]] results in decreased expression of RASGRF1 mRNA (PMID 39836092)
- [sodium arsenite results in increased abundance of Arsenic] which results in decreased expression of RASGRF1 mRNA (PMID 39836092)
- [sodium arsenate results in increased abundance of Arsenic] which results in increased expression of RASL11B mRNA (PMID 32525701)
- [[sodium arsenite results in increased abundance of Arsenic] co-treated with [manganese chloride results in increased abundance of Manganese]] results in increased expression of RASSF5 mRNA (PMID 39836092)
- [[sodium arsenite results in increased abundance of Arsenic] co-treated with [manganese chloride results in increased abundance of Manganese]] results in decreased expression of RASSF8 mRNA (PMID 39836092)
- [[sodium arsenite results in increased abundance of Arsenic] co-treated with [manganese chloride results in increased abundance of Manganese]] results in decreased expression of RAVER2 mRNA (PMID 39836092)
- [sodium arsenite results in increased abundance of Arsenic] which results in decreased expression of RAVER2 mRNA (PMID 39836092)
- [sodium arsenite results in increased abundance of Arsenic] which results in decreased expression of RB1 mRNA (PMID 39836092)
- [sodium arsenite results in increased abundance of Arsenic] which results in increased expression of RB1CC1 mRNA (PMID 39836092)
- [sodium arsenite results in increased abundance of Arsenic] which results in decreased expression of RBBP7 mRNA (PMID 39836092)
- [[sodium arsenite results in increased abundance of Arsenic] co-treated with [manganese chloride results in increased abundance of Manganese]] results in increased expression of RBBP9 mRNA (PMID 39836092)
- [[sodium arsenite results in increased abundance of Arsenic] co-treated with [manganese chloride results in increased abundance of Manganese]] results in decreased expression of RBFOX2 mRNA (PMID 39836092)
- [sodium arsenite results in increased abundance of Arsenic] which results in decreased expression of RBFOX2 mRNA (PMID 39836092)
- [[sodium arsenite results in increased abundance of Arsenic] co-treated with [manganese chloride results in increased abundance of Manganese]] results in decreased expression of RBL2 mRNA (PMID 39836092)
- [sodium arsenite results in increased abundance of Arsenic] which results in decreased expression of RBL2 mRNA (PMID 39836092)
- [sodium arsenite results in increased abundance of Arsenic] which results in increased expression of RBM10 mRNA (PMID 39836092)
- [[sodium arsenite results in increased abundance of Arsenic] co-treated with [manganese chloride results in increased abundance of Manganese]] results in decreased expression of RBM12B mRNA (PMID 39836092)
- [[sodium arsenite results in increased abundance of Arsenic] co-treated with [manganese chloride results in increased abundance of Manganese]] results in increased expression of RBM18 mRNA (PMID 39836092)
- [sodium arsenite results in increased abundance of Arsenic] which results in increased expression of RBM18 mRNA (PMID 39836092)
- [[sodium arsenite results in increased abundance of Arsenic] co-treated with [manganese chloride results in increased abundance of Manganese]] results in increased expression of RBM24 mRNA (PMID 39836092)
- [sodium arsenite results in increased abundance of Arsenic] which results in increased expression of RBM24 mRNA (PMID 39836092)
- [sodium arsenite results in increased abundance of Arsenic] which results in increased expression of RBM25 protein (PMID 35072517)
- [sodium arsenite results in increased abundance of Arsenic] which results in increased expression of RBM26 mRNA (PMID 39836092)
- [sodium arsenite results in increased abundance of Arsenic] which results in increased expression of RBM33 mRNA (PMID 39836092)
- [sodium arsenite results in increased abundance of Arsenic] which results in increased expression of RBM34 mRNA (PMID 39836092)
- [sodium arsenite results in increased abundance of Arsenic] which results in increased expression of RBM48 mRNA (PMID 39836092)
- [sodium arsenite results in increased abundance of Arsenic] which results in decreased expression of RBMS2 mRNA (PMID 39836092)
- [sodium arsenite results in increased abundance of Arsenic] which results in increased expression of RBMS3 mRNA (PMID 39836092)
- [sodium arsenate results in increased abundance of Arsenic] which results in decreased expression of RBP1 mRNA (PMID 32525701)
- [[sodium arsenite results in increased abundance of Arsenic] co-treated with [manganese chloride results in increased abundance of Manganese]] results in increased expression of RBP4 mRNA (PMID 39836092)
- [sodium arsenite results in increased abundance of Arsenic] which results in increased expression of RBP4 mRNA (PMID 39836092)
- [[sodium arsenite results in increased abundance of Arsenic] co-treated with [manganese chloride results in increased abundance of Manganese]] results in decreased expression of RBPMS mRNA (PMID 39836092)
- [sodium arsenite results in increased abundance of Arsenic] which results in decreased expression of RBPMS mRNA (PMID 39836092)
- [sodium arsenite results in increased abundance of Arsenic] which results in increased expression of RBPMS2 mRNA (PMID 39836092)
- [sodium arsenate results in increased abundance of Arsenic] which results in decreased expression of RCAN1 mRNA (PMID 32525701)
- [sodium arsenite results in increased abundance of Arsenic] which results in increased expression of RCAN1 mRNA (PMID 39836092)
- [[sodium arsenite results in increased abundance of Arsenic] co-treated with [manganese chloride results in increased abundance of Manganese]] results in decreased expression of RCAN3 mRNA (PMID 39836092)
- [sodium arsenite results in increased abundance of Arsenic] which results in decreased expression of RCAN3 mRNA (PMID 39836092)
- [sodium arsenite results in increased abundance of Arsenic] which results in decreased expression of RCC1L mRNA (PMID 39836092)
- [[sodium arsenite results in increased abundance of Arsenic] co-treated with [manganese chloride results in increased abundance of Manganese]] results in decreased expression of RCC2 mRNA (PMID 39836092)
- [[sodium arsenite results in increased abundance of Arsenic] co-treated with [manganese chloride results in increased abundance of Manganese]] results in increased expression of RCL1 mRNA (PMID 39836092)
- [sodium arsenite results in increased abundance of Arsenic] which results in increased expression of RCOR3 mRNA (PMID 39836092)
- [sodium arsenate results in increased abundance of Arsenic] which results in decreased expression of RDH12 mRNA (PMID 32525701)
- [[sodium arsenite results in increased abundance of Arsenic] co-treated with [manganese chloride results in increased abundance of Manganese]] results in decreased expression of REEP1 mRNA (PMID 39836092)
- [sodium arsenite results in increased abundance of Arsenic] which results in decreased expression of REEP1 mRNA (PMID 39836092)
- [[sodium arsenite results in increased abundance of Arsenic] co-treated with [manganese chloride results in increased abundance of Manganese]] results in decreased expression of REEP2 mRNA (PMID 39836092)
- [sodium arsenite results in increased abundance of Arsenic] which results in decreased expression of REEP2 mRNA (PMID 39836092)
- [sodium arsenite results in increased abundance of Arsenic] which results in increased expression of REEP6 mRNA (PMID 39836092)
- ferulic acid inhibits the reaction [[sodium arsenite results in increased abundance of Arsenic] which results in increased phosphorylation of RELA protein] (PMID 38881217)
- [sodium arsenite results in increased abundance of Arsenic] which results in increased expression of RELA mRNA (PMID 39836092)
- [sodium arsenite results in increased abundance of Arsenic] which results in increased expression of RELA protein (PMID 38056122)
- [sodium arsenite results in increased abundance of Arsenic] which results in increased phosphorylation of RELA protein (PMID 38881217)
- [sodium arsenate results in increased abundance of Arsenic] which results in decreased expression of RELCH mRNA (PMID 32525701)
- [sodium arsenite results in increased abundance of Arsenic] which results in increased expression of RELT mRNA (PMID 39836092)
- [sodium arsenate results in increased abundance of Arsenic] which results in increased expression of RENBP mRNA (PMID 32525701)
- [sodium arsenite results in increased abundance of Arsenic] which results in increased expression of REST mRNA (PMID 39836092)
- Arsenic promotes the reaction [RET protein alternative form binds to RET protein alternative form] (PMID 21195159)
- [sodium arsenite results in increased abundance of Arsenic] which results in decreased expression of RETSAT mRNA (PMID 39836092)
- [sodium arsenite results in increased abundance of Arsenic] which results in decreased expression of REV1 mRNA (PMID 39836092)
- [[sodium arsenite results in increased abundance of Arsenic] co-treated with [manganese chloride results in increased abundance of Manganese]] results in decreased expression of REV3L mRNA (PMID 39836092)
- [sodium arsenite results in increased abundance of Arsenic] which results in decreased expression of REV3L mRNA (PMID 39836092)
- [[sodium arsenite results in increased abundance of Arsenic] co-treated with [manganese chloride results in increased abundance of Manganese]] results in increased expression of REXO4 mRNA (PMID 39836092)
- [sodium arsenite results in increased abundance of Arsenic] which results in increased expression of REXO4 mRNA (PMID 39836092)
- [sodium arsenite results in increased abundance of Arsenic] which results in decreased expression of RFC1 mRNA (PMID 39836092)
- [sodium arsenite results in increased abundance of Arsenic] which results in decreased expression of RFC2 mRNA (PMID 39836092)
- [[sodium arsenite results in increased abundance of Arsenic] co-treated with [manganese chloride results in increased abundance of Manganese]] results in increased expression of RFC3 mRNA (PMID 39836092)
- [sodium arsenite results in increased abundance of Arsenic] which results in decreased expression of RFC4 mRNA (PMID 39836092)
- [[sodium arsenite results in increased abundance of Arsenic] co-treated with [manganese chloride results in increased abundance of Manganese]] results in increased expression of RFFL mRNA (PMID 39836092)
- [sodium arsenite results in increased abundance of Arsenic] which results in increased expression of RFFL mRNA (PMID 39836092)
- [[sodium arsenite results in increased abundance of Arsenic] co-treated with [manganese chloride results in increased abundance of Manganese]] results in decreased expression of RFNG mRNA (PMID 39836092)
- [sodium arsenite results in increased abundance of Arsenic] which results in decreased expression of RFNG mRNA (PMID 39836092)
- [sodium arsenate results in increased abundance of Arsenic] which results in increased expression of RFTN1 mRNA (PMID 32525701)
- [sodium arsenite results in increased abundance of Arsenic] which results in increased expression of RFTN1 mRNA (PMID 39836092)
- [sodium arsenite results in increased abundance of Arsenic] which results in increased expression of RFX5 mRNA (PMID 39836092)
- [[sodium arsenite results in increased abundance of Arsenic] co-treated with [manganese chloride results in increased abundance of Manganese]] results in decreased expression of RFX7 mRNA (PMID 39836092)
- [[sodium arsenite results in increased abundance of Arsenic] co-treated with [manganese chloride results in increased abundance of Manganese]] results in decreased expression of RFXAP mRNA (PMID 39836092)
- [sodium arsenate results in increased abundance of Arsenic] which results in increased expression of RGCC mRNA (PMID 32525701)
- [[sodium arsenite results in increased abundance of Arsenic] co-treated with [manganese chloride results in increased abundance of Manganese]] results in decreased expression of RGL1 mRNA (PMID 39836092)
- [sodium arsenite results in increased abundance of Arsenic] which results in decreased expression of RGL1 mRNA (PMID 39836092)
- [sodium arsenite results in increased abundance of Arsenic] which results in decreased expression of RGL2 mRNA (PMID 39836092)
- [sodium arsenate results in increased abundance of Arsenic] which results in decreased expression of RGMA mRNA (PMID 32525701)
- [[sodium arsenite results in increased abundance of Arsenic] co-treated with [manganese chloride results in increased abundance of Manganese]] results in increased expression of RGMB mRNA (PMID 39836092)
- [sodium arsenite results in increased abundance of Arsenic] which results in increased expression of RGMB mRNA (PMID 39836092)
- [[sodium arsenite results in increased abundance of Arsenic] co-treated with [manganese chloride results in increased abundance of Manganese]] results in increased expression of RGPD3 mRNA (PMID 39836092)
- [sodium arsenite results in increased abundance of Arsenic] which results in increased expression of RGPD3 mRNA (PMID 39836092)
- RGS1 mRNA results in decreased susceptibility to Arsenic (PMID 17976673)
- [[sodium arsenite results in increased abundance of Arsenic] co-treated with [manganese chloride results in increased abundance of Manganese]] results in decreased expression of RGS12 mRNA (PMID 39836092)
- [sodium arsenite results in increased abundance of Arsenic] which results in decreased expression of RGS12 mRNA (PMID 39836092)
- [sodium arsenite results in increased abundance of Arsenic] which results in decreased expression of RHEBL1 mRNA (PMID 39836092)
- [sodium arsenite results in increased abundance of Arsenic] which results in decreased expression of RHNO1 mRNA (PMID 39836092)
- [sodium arsenate results in increased abundance of Arsenic] which results in decreased expression of RHOB mRNA (PMID 32525701)
- [sodium arsenite results in increased abundance of Arsenic] which results in decreased expression of RHOB mRNA (PMID 39836092)
- RHOBTB3 mRNA results in increased susceptibility to Arsenic (PMID 17976673)
- [sodium arsenite results in increased abundance of Arsenic] which results in decreased expression of RHOT1 mRNA (PMID 39836092)
- [[sodium arsenite results in increased abundance of Arsenic] co-treated with [manganese chloride results in increased abundance of Manganese]] results in decreased expression of RHOU mRNA (PMID 39836092)
- [sodium arsenate results in increased abundance of Arsenic] which results in decreased expression of RHOV mRNA (PMID 32525701)
- [sodium arsenate results in increased abundance of Arsenic] which results in increased expression of RHPN2 mRNA (PMID 32525701)
- [[sodium arsenite results in increased abundance of Arsenic] co-treated with [manganese chloride results in increased abundance of Manganese]] results in decreased expression of RIC1 mRNA (PMID 39836092)
- [sodium arsenite results in increased abundance of Arsenic] which results in decreased expression of RIC1 mRNA (PMID 39836092)
- [[sodium arsenite results in increased abundance of Arsenic] co-treated with [manganese chloride results in increased abundance of Manganese]] results in decreased expression of RIC8B mRNA (PMID 39836092)
- [[sodium arsenite results in increased abundance of Arsenic] co-treated with [manganese chloride results in increased abundance of Manganese]] results in decreased expression of RIMKLB mRNA (PMID 39836092)
- [[sodium arsenite results in increased abundance of Arsenic] co-treated with [manganese chloride results in increased abundance of Manganese]] results in decreased expression of RIMS4 mRNA (PMID 39836092)
- [sodium arsenite results in increased abundance of Arsenic] which results in decreased expression of RIN1 mRNA (PMID 39836092)
- [[sodium arsenite results in increased abundance of Arsenic] co-treated with [manganese chloride results in increased abundance of Manganese]] results in decreased expression of RIN2 mRNA (PMID 39836092)
- [[sodium arsenite results in increased abundance of Arsenic] co-treated with [manganese chloride results in increased abundance of Manganese]] results in increased expression of RING1 mRNA (PMID 39836092)
- [sodium arsenite results in increased abundance of Arsenic] which results in increased expression of RING1 mRNA (PMID 39836092)
- [[sodium arsenite results in increased abundance of Arsenic] co-treated with [manganese chloride results in increased abundance of Manganese]] results in increased expression of RINT1 mRNA (PMID 39836092)
- [sodium arsenite results in increased abundance of Arsenic] which results in increased expression of RINT1 mRNA (PMID 39836092)
- [[sodium arsenite results in increased abundance of Arsenic] co-treated with [manganese chloride results in increased abundance of Manganese]] results in increased expression of RIOK1 mRNA (PMID 39836092)
- [sodium arsenite results in increased abundance of Arsenic] which results in increased expression of RIOK1 mRNA (PMID 39836092)
- [[sodium arsenite results in increased abundance of Arsenic] co-treated with [manganese chloride results in increased abundance of Manganese]] results in increased expression of RIOK2 mRNA (PMID 39836092)
- [sodium arsenite results in increased abundance of Arsenic] which results in increased expression of RIOK2 mRNA (PMID 39836092)
- [[sodium arsenite results in increased abundance of Arsenic] co-treated with [manganese chloride results in increased abundance of Manganese]] results in increased expression of RIOX2 mRNA (PMID 39836092)
- [sodium arsenate results in increased abundance of Arsenic] which results in increased expression of RIPOR1 mRNA (PMID 32525701)
- [sodium arsenate results in increased abundance of Arsenic] which results in increased expression of RLF mRNA (PMID 32525701)
- [sodium arsenite results in increased abundance of Arsenic] which results in increased expression of RLF mRNA (PMID 39836092)
- [[sodium arsenite results in increased abundance of Arsenic] co-treated with [manganese chloride results in increased abundance of Manganese]] results in increased expression of RLIG1 mRNA (PMID 39836092)
- [[sodium arsenite results in increased abundance of Arsenic] co-treated with [manganese chloride results in increased abundance of Manganese]] results in increased expression of RMDN3 mRNA (PMID 39836092)
- [[sodium arsenite results in increased abundance of Arsenic] co-treated with [manganese chloride results in increased abundance of Manganese]] results in decreased expression of RMND5B mRNA (PMID 39836092)
- [sodium arsenite results in increased abundance of Arsenic] which results in decreased expression of RMND5B mRNA (PMID 39836092)
- [sodium arsenite results in increased abundance of Arsenic] which results in increased expression of RMP24 mRNA (PMID 39836092)
- [[sodium arsenite results in increased abundance of Arsenic] co-treated with [manganese chloride results in increased abundance of Manganese]] results in decreased expression of RNASEH2A mRNA (PMID 39836092)
- [sodium arsenite results in increased abundance of Arsenic] which results in decreased expression of RNASEH2A mRNA (PMID 39836092)
- [sodium arsenite results in increased abundance of Arsenic] which results in increased expression of RNF10 mRNA (PMID 39836092)
- [sodium arsenite results in increased abundance of Arsenic] which results in decreased expression of RNF103 mRNA (PMID 39836092)
- [[sodium arsenite results in increased abundance of Arsenic] co-treated with [manganese chloride results in increased abundance of Manganese]] results in decreased expression of RNF141 mRNA (PMID 39836092)
- [[sodium arsenite results in increased abundance of Arsenic] co-treated with [manganese chloride results in increased abundance of Manganese]] results in decreased expression of RNF144B mRNA (PMID 39836092)
- [sodium arsenite results in increased abundance of Arsenic] which results in decreased expression of RNF144B mRNA (PMID 39836092)
- [[sodium arsenite results in increased abundance of Arsenic] co-treated with [manganese chloride results in increased abundance of Manganese]] results in decreased expression of RNF145 mRNA (PMID 39836092)
- [sodium arsenite results in increased abundance of Arsenic] which results in decreased expression of RNF145 mRNA (PMID 39836092)
- [[sodium arsenite results in increased abundance of Arsenic] co-treated with [manganese chloride results in increased abundance of Manganese]] results in decreased expression of RNF150 mRNA (PMID 39836092)
- [sodium arsenite results in increased abundance of Arsenic] which results in decreased expression of RNF150 mRNA (PMID 39836092)
- [[sodium arsenite results in increased abundance of Arsenic] co-treated with [manganese chloride results in increased abundance of Manganese]] results in decreased expression of RNF157 mRNA (PMID 39836092)
- [sodium arsenite results in increased abundance of Arsenic] which results in decreased expression of RNF157 mRNA (PMID 39836092)
- [[sodium arsenite results in increased abundance of Arsenic] co-treated with [manganese chloride results in increased abundance of Manganese]] results in decreased expression of RNF168 mRNA (PMID 39836092)
- [[sodium arsenite results in increased abundance of Arsenic] co-treated with [manganese chloride results in increased abundance of Manganese]] results in increased expression of RNF181 mRNA (PMID 39836092)
- [sodium arsenite results in increased abundance of Arsenic] which results in increased expression of RNF181 mRNA (PMID 39836092)
- [[sodium arsenite results in increased abundance of Arsenic] co-treated with [manganese chloride results in increased abundance of Manganese]] results in decreased expression of RNF182 mRNA (PMID 39836092)
- [sodium arsenite results in increased abundance of Arsenic] which results in decreased expression of RNF182 mRNA (PMID 39836092)
- [[sodium arsenite results in increased abundance of Arsenic] co-treated with [manganese chloride results in increased abundance of Manganese]] results in decreased expression of RNF19B mRNA (PMID 39836092)
- [sodium arsenite results in increased abundance of Arsenic] which results in decreased expression of RNF19B mRNA (PMID 39836092)
- [sodium arsenite results in increased abundance of Arsenic] which results in increased expression of RNF20 mRNA (PMID 39836092)
- [[sodium arsenite results in increased abundance of Arsenic] co-treated with [manganese chloride results in increased abundance of Manganese]] results in decreased expression of RNF207 mRNA (PMID 39836092)
- [sodium arsenite results in increased abundance of Arsenic] which results in decreased expression of RNF207 mRNA (PMID 39836092)
- [[sodium arsenite results in increased abundance of Arsenic] co-treated with [manganese chloride results in increased abundance of Manganese]] results in decreased expression of RNF214 mRNA (PMID 39836092)
- [sodium arsenite results in increased abundance of Arsenic] which results in decreased expression of RNF214 mRNA (PMID 39836092)
- [sodium arsenate results in increased abundance of Arsenic] which results in decreased expression of RNF227 mRNA (PMID 32525701)
- [[sodium arsenite results in increased abundance of Arsenic] co-treated with [manganese chloride results in increased abundance of Manganese]] results in increased expression of RNF6 mRNA (PMID 39836092)
- [sodium arsenite results in increased abundance of Arsenic] which results in increased expression of RNF6 mRNA (PMID 39836092)
